Mn(III) 5,10,15,20-tetrakis(N-methylpyridinium-2-yl)porphyrin
Mus musculus, Comparative Toxicogenomics Database, MeSH C502230

Interactions in context:
- Mn(III) 5,10,15,20-tetrakis(N-methylpyridinium-2-yl)porphyrin inhibits the reaction [[Ascorbic Acid co-treated with ferrous sulfate] results in increased expression of CD44 mRNA] (PMID 23692848)
- Mn(III) 5,10,15,20-tetrakis(N-methylpyridinium-2-yl)porphyrin inhibits the reaction [[Ascorbic Acid co-treated with ferrous sulfate] results in increased expression of CD44 protein] (PMID 23692848)
- Mn(III) 5,10,15,20-tetrakis(N-methylpyridinium-2-yl)porphyrin inhibits the reaction [Hyaluronic Acid metabolite results in increased expression of CD44 mRNA] (PMID 23692848)
- Mn(III) 5,10,15,20-tetrakis(N-methylpyridinium-2-yl)porphyrin inhibits the reaction [Hyaluronic Acid metabolite results in increased expression of CD44 protein] (PMID 23692848)
- Mn(III) 5,10,15,20-tetrakis(N-methylpyridinium-2-yl)porphyrin inhibits the reaction [[Ascorbic Acid co-treated with ferrous sulfate] results in increased expression of IL1B mRNA] (PMID 23692848)
- Mn(III) 5,10,15,20-tetrakis(N-methylpyridinium-2-yl)porphyrin inhibits the reaction [[Ascorbic Acid co-treated with ferrous sulfate] results in increased expression of IL1B protein] (PMID 23692848)
- Mn(III) 5,10,15,20-tetrakis(N-methylpyridinium-2-yl)porphyrin inhibits the reaction [[Ascorbic Acid co-treated with ferrous sulfate] results in increased expression of MMP13 mRNA] (PMID 23692848)
- Mn(III) 5,10,15,20-tetrakis(N-methylpyridinium-2-yl)porphyrin inhibits the reaction [[Ascorbic Acid co-treated with ferrous sulfate] results in increased expression of MMP13 protein] (PMID 23692848)
- Mn(III) 5,10,15,20-tetrakis(N-methylpyridinium-2-yl)porphyrin inhibits the reaction [[Ascorbic Acid co-treated with ferrous sulfate] results in increased activity of [NFKB1 protein binds to RELA protein]] (PMID 23692848)
- Mn(III) 5,10,15,20-tetrakis(N-methylpyridinium-2-yl)porphyrin inhibits the reaction [[Ascorbic Acid co-treated with ferrous sulfate] results in increased expression of NOS2 mRNA] (PMID 23692848)
- Mn(III) 5,10,15,20-tetrakis(N-methylpyridinium-2-yl)porphyrin inhibits the reaction [[Ascorbic Acid co-treated with ferrous sulfate] results in increased expression of NOS2 protein] (PMID 23692848)
- Mn(III) 5,10,15,20-tetrakis(N-methylpyridinium-2-yl)porphyrin inhibits the reaction [perfluorododecanoic acid inhibits the reaction [Cyclic AMP results in increased expression of STAR mRNA]] (PMID 20100736)
- Mn(III) 5,10,15,20-tetrakis(N-methylpyridinium-2-yl)porphyrin inhibits the reaction [perfluorododecanoic acid inhibits the reaction [Cyclic AMP results in increased expression of STAR protein]] (PMID 20100736)
- Mn(III) 5,10,15,20-tetrakis(N-methylpyridinium-2-yl)porphyrin inhibits the reaction [[Ascorbic Acid co-treated with ferrous sulfate] results in increased expression of TLR2 mRNA] (PMID 23692848)
- Mn(III) 5,10,15,20-tetrakis(N-methylpyridinium-2-yl)porphyrin inhibits the reaction [[Ascorbic Acid co-treated with ferrous sulfate] results in increased expression of TLR2 protein] (PMID 23692848)
- Mn(III) 5,10,15,20-tetrakis(N-methylpyridinium-2-yl)porphyrin inhibits the reaction [Hyaluronic Acid metabolite results in increased expression of TLR2 mRNA] (PMID 23692848)
- Mn(III) 5,10,15,20-tetrakis(N-methylpyridinium-2-yl)porphyrin inhibits the reaction [Hyaluronic Acid metabolite results in increased expression of TLR2 protein] (PMID 23692848)
- Mn(III) 5,10,15,20-tetrakis(N-methylpyridinium-2-yl)porphyrin inhibits the reaction [[Ascorbic Acid co-treated with ferrous sulfate] results in increased expression of TLR4 mRNA] (PMID 23692848)
- Mn(III) 5,10,15,20-tetrakis(N-methylpyridinium-2-yl)porphyrin inhibits the reaction [[Ascorbic Acid co-treated with ferrous sulfate] results in increased expression of TLR4 protein] (PMID 23692848)
- Mn(III) 5,10,15,20-tetrakis(N-methylpyridinium-2-yl)porphyrin inhibits the reaction [Hyaluronic Acid metabolite results in increased expression of TLR4 mRNA] (PMID 23692848)
- Mn(III) 5,10,15,20-tetrakis(N-methylpyridinium-2-yl)porphyrin inhibits the reaction [Hyaluronic Acid metabolite results in increased expression of TLR4 protein] (PMID 23692848)
- Mn(III) 5,10,15,20-tetrakis(N-methylpyridinium-2-yl)porphyrin inhibits the reaction [[Ascorbic Acid co-treated with ferrous sulfate] results in increased expression of TNF mRNA] (PMID 23692848)
- Mn(III) 5,10,15,20-tetrakis(N-methylpyridinium-2-yl)porphyrin inhibits the reaction [[Ascorbic Acid co-treated with ferrous sulfate] results in increased expression of TNF protein] (PMID 23692848)

Effects on cell and tissue processes:
- Mn(III) 5,10,15,20-tetrakis(N-methylpyridinium-2-yl)porphyrin inhibits the reaction [[Ascorbic Acid co-treated with ferrous sulfate] results in increased membrane lipid catabolic process], in Chondrocytes, Cells, Cultured (PMID 23692848)
- Mn(III) 5,10,15,20-tetrakis(N-methylpyridinium-2-yl)porphyrin inhibits the reaction [[[Ascorbic Acid co-treated with ferrous sulfate] results in increased membrane lipid catabolic process] which results in increased abundance of 8-epi-prostaglandin F2alpha], in Chondrocytes, Cells, Cultured (PMID 23692848)
- Mn(III) 5,10,15,20-tetrakis(N-methylpyridinium-2-yl)porphyrin inhibits the reaction [[[Ascorbic Acid co-treated with ferrous sulfate] results in increased degradation of Hyaluronic Acid] which results in increased positive regulation of inflammatory response], in Chondrocytes, Cells, Cultured (PMID 23692848)
- Mn(III) 5,10,15,20-tetrakis(N-methylpyridinium-2-yl)porphyrin inhibits the reaction [[Ascorbic Acid co-treated with ferrous sulfate] results in increased positive regulation of NF-kappaB transcription factor activity], in Chondrocytes, Cells, Cultured (PMID 23692848)
- Mn(III) 5,10,15,20-tetrakis(N-methylpyridinium-2-yl)porphyrin inhibits the reaction [[Ascorbic Acid co-treated with ferrous sulfate] results in increased positive regulation of reactive oxygen species biosynthetic process], in Chondrocytes, Cells, Cultured (PMID 23692848)
- Mn(III) 5,10,15,20-tetrakis(N-methylpyridinium-2-yl)porphyrin inhibits the reaction [[Ascorbic Acid co-treated with ferrous sulfate] results in increased respiratory burst involved in inflammatory response], in Chondrocytes, Cells, Cultured (PMID 23692848)
- Mn(III) 5,10,15,20-tetrakis(N-methylpyridinium-2-yl)porphyrin inhibits the reaction [atpenin A5 results in increased vasodilation], in Muscles, Mesenteric Arteries (PMID 18511652)
- Mn(III) 5,10,15,20-tetrakis(N-methylpyridinium-2-yl)porphyrin inhibits the reaction [Diazoxide results in increased vasodilation], in Muscles, Mesenteric Arteries (PMID 18511652)
